WYE 125132
organism not stated, Comparative Toxicogenomics Database, MeSH C547581

WYE 125132 results in decreased activity of protein:
- MTOR (PMID 21322566)
